Organism: Pseudomonas aeruginosa PAO1
Location: Cytoplasmic Membrane
General function: proteolysis, cellular response to antibiotic
Specific function: ATPase activity, ATP binding, zinc ion binding, metalloendopeptidase activity

## Gene Ontology
Component: integral component of membrane; membrane
Function: ATPase activity; ATP binding; zinc ion binding; metalloendopeptidase activity
Process: proteolysis; cellular response to antibiotic

Protein: cell division protein FtsH (ftsH, PA4751); also called tolZ; mrsC; hflB